Pathway figure: Proposed pathway showing increased Nox4 expression and H2O2 levels in PPHN PA, leading to a decreased ecSOD activity and vasoconstriction, and increased NFKB and cyclin D1 leading to pulmonary vascular remodeling
Paper: Increased p22phox/Nox4 Expression Is Involved in Remodeling Through Hydrogen Peroxide Signaling in Experimental Persistent Pulmonary Hypertension of the Newborn. Stephen Wedgwood, et al. Antioxid Redox Signal. 2013 May 10;18(14):1765-1776. PMC3619152, F10
Candidate Homo sapiens genes, from OCR of the figure and alias matching: NOX4, TH, CCND1

Caption: Proposed pathway showing increased Nox4 expression and H2O2 levels in PPHN PA, leading to a decreased ecSOD activity and vasoconstriction, and increased NFκB and cyclin D1 leading to pulmonary vascular remodeling. Nox4 inhibition and catalase treatment block the pathway.
